Participants:
- (E)-4-coumaroyl-CoA [trans-4-coumaroyl-CoA(4−)]: CHEBI:85008; formula C30H38N7O18P3S, charge -4; SMILES CC(C)(COP(=O)([O-])OP(=O)([O-])OC[C@H]1O[C@@H](n2cnc3c(N)ncnc32)[C@H](O)[C@@H]1OP(=O)([O-])[O-])[C@@H](O)C(=O)NCCC(=O)NCCSC(=O)/C=C/c1ccc(O)cc1
- H2O [water]: CHEBI:15377; formula H2O, charge 0; SMILES O
- 3-hydroxy-3-(4-hydroxyphenyl)propanoyl-CoA [3-hydroxy-3-(4-hydroxyphenyl)propionyl-CoA(4−)]: CHEBI:73500; formula C30H40N7O19P3S, charge -4; SMILES CC(C)(COP(=O)([O-])OP(=O)([O-])OC[C@H]1O[C@@H](n2cnc3c(N)ncnc32)[C@H](O)[C@@H]1OP(=O)([O-])[O-])[C@@H](O)C(=O)NCCC(=O)NCCSC(=O)CC(O)c1ccc(O)cc1
Reaction SMILES (left to right): CC(C)(COP(=O)([O-])OP(=O)([O-])OC[C@H]1O[C@@H](N2C=NC3=C2N=CN=C3N)[C@H](O)[C@@H]1OP(=O)([O-])[O-])[C@@H](O)C(=O)NCCC(=O)NCCSC(=O)/C=C/C1=CC=C(O)C=C1.[H]O[H]>>CC(C)(COP(=O)([O-])OP(=O)([O-])OC[C@H]1O[C@@H](N2C=NC3=C2N=CN=C3N)[C@H](O)[C@@H]1OP(=O)([O-])[O-])[C@@H](O)C(=O)NCCC(=O)NCCSC(=O)CC(O)C1=CC=C(O)C=C1
Status: approved, chemically balanced.

Enzymes curated in Swiss-Prot (1 proteins, 1 organisms):
- Pseudomonas fluorescens: Hydroxycinnamoyl-CoA hydratase-lyase (O69762; experimental; PMID:10222033)

Literature: PMID:10543794, PMID:18479250, PMID:22328668, PMID:9461612

These participants make up RHEA:40991: (E)-4-coumaroyl-CoA + H2O = 3-hydroxy-3-(4-hydroxyphenyl)propanoyl-CoA
Cross-references: MetaCyc RXN-11244
Comment: RHEA:40991 part of RHEA:62416
